Organism: Homo sapiens
Source: CollecTRI
Content: signed transcription factor to target gene interactions collected from curated and text-mined resources

Activated targets (2):
- FHL2 (four and a half LIM domains 2): TRRUST; PMID 14583455
- MDM2 (MDM2 proto-oncogene): TRRUST; PMID 22411991

Targets with no sign in the literature, counted as activated by default (2):
- PAX3 (paired box 3): IntAct; PMID 26977879
- SMAD7 (SMAD family member 7): DoRothEA-A, HTRI, IntAct; PMID 15128733, 19032343

Transcription factor: SKI (SKI proto-oncogene)
